CDK5 (A) and actin (B) signaling pathway in primary neurons
Identification of a neuronal gene expression signature: role of cell cycle arrest in murine neuronal differentiation in vitro. Hady Felfly, et al. Am J Physiol Regul Integr Comp Physiol. 2011 Sep;301(3):R727-R745. PMC3174756, F6

CDK5 (A) and actin (B) signaling pathway in primary neurons. Analysis using the Ingenuity Pathway Analysis software showed that CDK5 and actin signaling pathways are involved in multiple functions related to neurons, and a majority of the genes in those pathways have their expression level changed. Red, upregulated; green, downregulated; white, no change. CDK5: pathway shows upregulation of multiple genes related to neurite outgrowth, neurotransmitter receptors and ion channels. Actin: there is a dynamic change in the expression of genes related to actin polymerization and focal adhesion, suggesting dynamic instability of actin cytoskeleton, a feature known to be needed for neurotransmitter secretion, and axon guidance.

Automatic matches of the figure's words to Homo sapiens gene names (unchecked): NGF, NGFR, FOSB, ACE
